iSDY_1059: Translation
Organism: Shigella dysenteriae Sd197
1 reaction and 1 gene.

1. Pseudouridylate synthase (PSUDS)
   2 H+ + Alpha-D-Ribose 5-phosphate + Uracil → H2O + Pseudouridine 5 phosphate C9H11N2O9P  (cytosol)
   Genes: sfhB